Curated chemical-gene interactions, Comparative Toxicogenomics Database
Organism: Musca domestica

The compound results in decreased activity of protein:
- ACHE (PMID 27988393)

Interactions in context:
- ACHE protein mutant form affects the susceptibility to the compound (PMID 22129396)
- the compound inhibits the reaction [Chlorpyrifos results in decreased activity of ACHE protein] (PMID 27988393)
- the compound inhibits the reaction [profenofos results in decreased activity of ACHE protein] (PMID 27988393)
- the compound promotes the reaction [malaoxon results in decreased activity of ACHE protein] (PMID 27988393)
- the compound promotes the reaction [triazophos results in decreased activity of ACHE protein] (PMID 27988393)
- Chlorpyrifos inhibits the reaction [the compound results in decreased activity of ACHE protein] (PMID 27988393)
- cypermethrin promotes the reaction [the compound results in decreased activity of ACHE protein] (PMID 27988393)
- decamethrin promotes the reaction [the compound results in decreased activity of ACHE protein] (PMID 27988393)
- malaoxon promotes the reaction [the compound results in decreased activity of ACHE protein] (PMID 27988393)
- profenofos inhibits the reaction [the compound results in decreased activity of ACHE protein] (PMID 27988393)
- triazophos promotes the reaction [the compound results in decreased activity of ACHE protein] (PMID 27988393)

Compound: Carbaryl (MeSH D012721)
